Ferrichrome
Homo sapiens, Comparative Toxicogenomics Database, MeSH D005291

Ferrichrome results in decreased activity of protein:
- MMP2 (PMID 10086886)

Interactions in context:
- Calcium Chloride inhibits the reaction [Ferrichrome results in decreased activity of MMP2 protein] (PMID 10086886)
- ferric chloride inhibits the reaction [Ferrichrome results in decreased activity of MMP2 protein] (PMID 10086886)
